aklavinone 7-alpha-L-rhodosaminyltransferase auxiliary protein
KEGG ortholog K15947
Symbol: aknT

Reactions catalysed:
Aklavinone + dTDP-beta-L-rhodosamine <=> Aclacinomycin T + dTDP (R09331)

Pathways:
Biosynthesis of type II polyketide products (map01057)
Biosynthesis of secondary metabolites (map01110)

References:
Leimkuhler C et al. Characterization of rhodosaminyl transfer by the AknS/AknT glycosylation complex and its use in reconstituting the biosynthetic pathway of aclacinomycin A. J Am Chem Soc 129:10546-50 (2007) doi:10.1021/ja072909o
